choline biosynthesis I

Organism: Arabidopsis thaliana
Source: AraCyc PMN 17

Reactions in order:
1. H+ + L-serine => ethanolamine + CO2 (EC 4.1.1; RXN-5641)
   enzyme: serine decarboxylase, encoded by AT1G43710.1
2. ethanolamine + ATP => H+ + O-phosphoethanolamine + ADP (EC 2.7.1.82; ETHANOLAMINE-KINASE-RXN)
   enzyme: ethanolamine kinase, encoded by AT2G26830
3. S-adenosyl-L-methionine + O-phosphoethanolamine => H+ + S-adenosyl-L-homocysteine + N-methylethanolamine phosphate (EC 2.1.1.103; 2.1.1.103-RXN)
   enzyme: phosphoethanolamine N-methyltransferase, encoded by AT5G14430, AT1G48600, AT3G18000, AT1G04430, AT5G06050, AT1G73600, AT5G04060
4. S-adenosyl-L-methionine + N-methylethanolamine phosphate => H+ + N-dimethylethanolamine phosphate + S-adenosyl-L-homocysteine (EC 2.1.1.103; RXN-5642)
   enzyme: phosphoethanolamine N-methyltransferase, encoded by AT3G18000
5. S-adenosyl-L-methionine + N-dimethylethanolamine phosphate => H+ + phosphocholine + S-adenosyl-L-homocysteine (EC 2.1.1.103; RXN-5643)
   enzyme: phosphoethanolamine N-methyltransferase, encoded by AT3G18000
6. phosphocholine + H2O => choline + phosphate (EC 3.1.3.75; RXN-5647)
   enzyme: phosphoethanolamine/phosphocholine phosphatase, encoded by AT1G17710, AT1G73010
   enzyme: Thiamine phosphate phosphatase-like protein, encoded by AT4G29530. Note: TMP phosphatase activity has been detected in partially purified Arabidopsis extracts. Gel filtration fractionation indicates that the protein associated with this activity has a low molecular weight (~10 kD) [PMID 16666289].

Genes (15): EMB1075, emb1187, AT5G14430, PMEAMT, XPL1, AT1G04430, AT5G06050, AT1G73600, AT5G04060, PEPC1, AT4G29530, PS2, AT4G09760, AT1G74320, CK1

Identifier: PWY-3385
Pathway class: Choline Biosynthesis
Part of: superpathway of choline biosynthesis
Linked pathways: choline -> glycine betaine biosynthesis III (plants); ethanolamine -> choline biosynthesis II; phosphocholine -> choline biosynthesis III
